Relations of Homo sapiens CDK2 in PhosphoSitePlus, through Pathway Commons

CDK2 changes the state of AKT1 [PMID 13678960, 15996891, 16303314, 22322096, 23749302, 24670654 and 4 more]; BRCA1 [PMID 10373534, 10550055, 12427729, 15665273, 18452278, 19683496 and 18 more]; CDC6 [PMID 9889196, 10339564, 11931757, 14749377, 16153703, 17218276 and 24 more]; CDKN1A [PMID 10323868, 10375532, 10559916, 11231585, 12058028, 12730199 and 21 more]; CDKN1B [PMID 10323868, 10375532, 10559916, 10781063, 10831586, 10931950 and 49 more]; CDT1 [PMID 11931757, 15855168, 18669648, 20363803, 21712546, 21856198 and 7 more]; FZR1 [PMID 10323868, 10375532, 10548110, 12730199, 16582612, 18669648 and 18 more]; MCM2 [PMID 11931757, 15210935, 15302935, 16083285, 16446360, 16864800 and 106 more]; MCM3 [PMID 11931757, 15302935, 18452278, 18669648, 18691976, 19081932 and 42 more]; MCM4 [PMID 11931757, 12714602, 16519687, 17924679, 18220336, 18452278 and 18 more]; MCM7 [PMID 11931757, 18669648, 18691976, 19647517, 19690332, 20068231 and 15 more]; ORC2 [PMID 11931757, 18669648, 19276368, 19413330, 19664995, 20068231 and 20 more]; RB1 [PMID 1756735, 1826560, 1828392, 1828393, 1828394, 8242749 and 227 more]; RBBP8 [PMID 19202191, 21712546, 22231403, 22617229, 23186163, 23312004 and 10 more]; TERF2IP [PMID 1585795, 8413255, 11017190, 11239396, 11572773, 12169735 and 76 more].
CDK2 controls phosphorylation of AARS2 [PMID 18847512]; ADD3 [PMID 18669648, 18847512, 19276368, 19351860, 19690332, 20068231 and 16 more]; AFDN [PMID 18847512, 24719451, 25159151, 25814448, 27251275]; AKIRIN2 [PMID 18669648, 18691976, 18847512, 19276368, 19651622, 19664994 and 28 more]; AKT1 [PMID 15996891, 16303314, 22322096, 23749302, 24670654, 24719451 and 2 more]; ALDH5A1 [PMID 18847512]; ANKLE2 [PMID 16964243, 18669648, 18847512, 19276368, 21552520, 21712546 and 13 more]; ANKRD17 [PMID 18220336, 18491316, 18669648, 19150984, 19276368, 19413330 and 34 more]; APC [PMID 18669648, 19691289, 19703905, 20071362, 21712546, 22424773 and 7 more]; AR [PMID 7565807, 12015328, 15239671, 15684382, 17325038, 20363803 and 10 more]; ARID1A [PMID 18847512, 19413330, 19651622, 19690332, 20068231, 20363803 and 26 more]; ARID4A [PMID 20068231, 20164059, 20363803, 20686112, 21148318, 21406692 and 13 more]; ATF2 [PMID 18669648, 18847512, 20068231, 21712546, 22617229, 23749302 and 5 more]; ATRIP [PMID 17638878, 18212344, 18669648, 18691976, 19651622, 19664995 and 26 more]; BARD1 [PMID 15665273, 15855157, 18669648, 20068231, 21712546, 21857030 and 9 more]; BAZ2A [PMID 18847512, 19413330, 19651622, 19664995, 20068231, 20363803 and 10 more]; BCLAF1 [PMID 16565220, 16964243, 18212344, 18452278, 18669648, 18847512 and 18 more]; BIN1 [PMID 21983960, 23312004, 25159151, 27251275, 27281782, 31065832]; BLM [PMID 26028025]; BRCA1 [PMID 10373534, 10550055, 12427729, 18452278, 19683496, 20068231 and 17 more]; BRCA2 [PMID 24448238, 24835992, 25159151]; BTG1 [PMID 9820826, 23186163, 25159151, 27251275]; C17orf49 [PMID 16964243, 17287340, 18212344, 18452278, 18691976, 18847512 and 42 more]; C1orf198 [PMID 18220336, 18847512, 19276368, 19690332, 21712546, 22115753 and 5 more]; CALD1 [PMID 17924679, 18669648, 18847512, 19276368, 19362540, 19413330 and 17 more].
CDK2 controls phosphorylation of CC2D1A [PMID 16964243, 18220336, 18669648, 18847512, 19276368, 19413330 and 10 more]; CCDC6 [PMID 14712216, 15302935, 15570572, 16674116, 16964243, 17081983 and 64 more]; CCNA2 [PMID 10652300, 28591578]; CCNE1 [PMID 8861947, 10500095, 10652300, 11237742, 14536078, 15364936 and 17 more]; CCNO [PMID 18691976, 19369195, 20097925, 21712546, 23186163, 23749302 and 5 more]; CCP110 [PMID 12361598, 19413330, 19690332, 20363803, 20860994, 21712546 and 16 more]; CDC25A [PMID 27580187, 34363019]; CDC25C [PMID 7513216, 8119945, 12766774, 20530684, 21712546, 22617229 and 4 more]; CDC6 [PMID 9889196, 10339564, 14749377, 16153703, 17218276, 18691976 and 23 more]; CDC7 [PMID 10846177, 27611229]; CDK16 [PMID 17192257, 18212344, 18669648, 18691976, 18847512, 19276368 and 24 more]; CDK7 [PMID 9832506, 11113184, 15530371, 17192257, 17494752, 18212344 and 46 more]; CDK9 [PMID 23140174, 26178009]; CDKN1A [PMID 12058028, 12730199, 15964852, 16508017, 16964243, 18669648 and 16 more]; CDKN1B [PMID 10375532, 10781063, 10831586, 10931950, 11250155, 11425869 and 43 more]; CDKN2D [PMID 19063602, 22558186, 29531090, 32874495]; CDT1 [PMID 15855168, 18669648, 20363803, 21712546, 21856198, 23186163 and 6 more]; CDX2 [PMID 16027724]; CENPA [PMID 16674116, 18669648, 18707149, 19651622, 20097925, 20164059 and 25 more]; CEP76 [PMID 18669648, 18691976, 19664994, 19664995, 19690332, 21659604 and 9 more]; CHEK1 [PMID 16629900, 18669648, 18691976, 18983824, 19413330, 19651622 and 19 more]; CRMP1 [PMID 16611631, 18003833, 18847512, 20886841, 21712546, 21983960 and 2 more]; CROCC [PMID 22610972]; CRTC2 [PMID 16964243, 18220336, 18669648, 18707149, 18847512, 19276368 and 18 more]; CTTN [PMID 10537323, 15302935, 15570572, 16674116, 16964243, 17287340 and 71 more].
CDK2 controls phosphorylation of CTTNBP2NL [PMID 15302935, 18847512, 19276368, 19651622, 19664995, 20068231 and 16 more]; DDX3X [PMID 16280325, 17379183, 21406692, 25159151]; DENR [PMID 17287340, 18452278, 18510355, 18669648, 19413330, 19651622 and 31 more]; DIAPH3 [PMID 18847512]; DLG1 [PMID 15729360, 19066288, 19307009, 20068231, 20643107, 21983960 and 8 more]; DNM1L [PMID 17494752, 17924679, 18088087, 18187866, 18234856, 18669648 and 114 more]; DNM2 [PMID 18452278, 20889493, 21195118, 21983960, 23861900, 27281782 and 1 more]; DNMT1 [PMID 17287340, 18669648, 20068231, 20363803, 21565170, 21712546 and 22 more]; DPF2 [PMID 18452278, 18669648, 18847512, 19651622, 19664994, 19664995 and 18 more]; DTL [PMID 23478441, 25154416]; EEF2 [PMID 18669648, 18847512, 19651622, 19664994, 20068231, 20860994 and 19 more]; EGLN2 [PMID 23186163, 23749302, 24719451, 26644182, 27251275]; EIF4A3 [PMID 18220336, 18669648, 18847512, 19276368, 19651622, 20068231 and 18 more]; EIF4G1 [PMID 18669648, 18847512, 20068231, 20860994, 21712546, 22617229 and 9 more]; ELAVL1 [PMID 17924679, 18220336, 18234856, 18593881, 18669648, 18847512 and 41 more]; ELF4 [PMID 16581786, 18452278, 18669648, 19690332, 20068231, 21712546 and 4 more]; ELK4 [PMID 9130707, 26028036, 27251275]; ERAL1 [PMID 18847512, 20068231, 20860994, 21712546, 23186163, 23312004 and 4 more]; ESR1 [PMID 7476978, 7491495, 8308015, 9528769, 10428798, 10949034 and 87 more]; ETAA1 [PMID 31615875]; EZH2 [PMID 19413330, 20068231, 20860994, 20935635, 21659531, 23186163 and 14 more]; FAM168B [PMID 18847512]; FOXC1 [PMID 18847512, 24719451, 25159151]; FOXK2 [PMID 18220336, 18452278, 19276368, 19413330, 19664995, 19690332 and 26 more]; FOXM1 [PMID 15024056, 16504183, 16875671, 16913845, 18285455, 19160488 and 1 more].
CDK2 controls phosphorylation of FOXO1 [PMID 17038621, 18356527, 18408765, 18786403, 20061393, 20363803 and 10 more]; FZR1 [PMID 10323868, 10375532, 12730199, 16582612, 18669648, 18818692 and 16 more]; GATA3 [PMID 24820417]; GIGYF2 [PMID 16964243, 17494752, 18212344, 18220336, 18234856, 18669648 and 45 more]; GORASP2 [PMID 11408587, 17287340, 18847512, 19413330, 19651622, 20068231 and 20 more]; GRK2 [PMID 11120772, 18088087, 19651622, 20080565, 20363803, 21406692 and 19 more]; H1-1 [PMID 19194518, 20551309]; H1-4 [PMID 16377619, 17287340, 17924679, 18234856, 18669648, 18691976 and 43 more]; HIRA [PMID 11238922, 19413330, 23186163, 25850435]; HMGA1 [PMID 16752910, 17924679, 17960875, 18669648, 18847512, 19276368 and 34 more]; HMGN5 [PMID 18234856, 18669648, 18847512, 19276368, 20068231, 21712546 and 10 more]; HNRNPD [PMID 15302935, 18669648, 18691976, 18847512, 19413330, 19415658 and 19 more]; HNRNPH1 [PMID 17287340, 17924679, 18187866, 18212344, 18220336, 18452278 and 59 more]; HNRNPH2 [PMID 17287340, 17924679, 18187866, 18212344, 18220336, 18452278 and 58 more]; HNRNPK [PMID 11231586, 11259409, 15302935, 16083285, 16564677, 16674116 and 79 more]; ID3 [PMID 9372912, 15321928, 21712546, 22617229, 23749302, 25090023 and 2 more]; ILF3 [PMID 16094384, 17287340, 18452278, 18578522, 18669648, 18707149 and 37 more]; ILRUN [PMID 18669648, 18847512, 19413330, 19651622, 19664994, 19690332 and 20 more]; IMPDH2 [PMID 18669648, 18847512, 19276368, 19413330, 19651622, 20068231 and 17 more]; INCA1 [PMID 15159402]; ING5 [PMID 21983960, 22424773, 25860957]; INO80E [PMID 18847512, 21712546, 23749302, 24719451, 25159151, 25850435 and 1 more]; IREB2 [PMID 18574241, 20068231, 20815410, 23186163, 23312004, 32645325]; ITGB3BP [PMID 11810239, 23749302]; JPT2 [PMID 16602700, 16964243, 17924679, 18212344, 18220336, 18452278 and 37 more].
CDK2 controls phosphorylation of KAT7 [PMID 16964243, 18250300, 18669648, 19413330, 19664994, 19664995 and 27 more]; KCNAB2 [PMID 12604245, 21357749, 24719451]; KDM2A [PMID 18220336, 18669648, 18847512, 19276368, 19651622, 19690332 and 17 more]; KLF10 [PMID 19276368, 21712546, 22424773, 23312004, 23749302, 24719451 and 3 more]; KMT2D [PMID 18847512, 25159151]; LARP1 [PMID 15302935, 16964243, 17494752, 17924679, 18187866, 18212344 and 63 more]; LIG1 [PMID 12851383, 15302935, 16964243, 17081983, 18187866, 18220336 and 52 more]; LIG3 [PMID 16964243, 17040896, 18187866, 18669648, 19276368, 19413330 and 34 more]; LMNB2 [PMID 16964243, 18220336, 18669648, 18691976, 18847512, 19276368 and 38 more]; LRCH3 [PMID 18669648, 18847512, 19276368, 19651622, 20068231, 20363803 and 16 more]; MACF1 [PMID 18847512, 21712546, 23749302, 24719451, 25159151, 27251275]; MAP3K11 [PMID 11969422, 20097925, 23312004, 24719451, 35843311]; MAPT [PMID 8318230, 8506352, 8858002, 8930358, 9062903, 9614189 and 194 more]; MASTL [PMID 18669648, 19276368, 20068231, 24391510]; MCL1 [PMID 12223490, 15241487, 17463001, 18220336, 18676833, 19276368 and 25 more]; MCM2 [PMID 15210935, 15302935, 16083285, 16446360, 16864800, 16899510 and 105 more]; MCM3 [PMID 15302935, 18452278, 18669648, 18691976, 19081932, 19276368 and 41 more]; MCM4 [PMID 12714602, 16519687, 17924679, 18220336, 18452278, 18669648 and 17 more]; MCM7 [PMID 18669648, 18691976, 19647517, 19690332, 20068231, 20860994 and 14 more]; MDC1 [PMID 17446864, 17924679, 18452278, 18669648, 18847512, 19276368 and 14 more]; MECOM [PMID 21712546, 22617229, 23186163, 23312004, 23911959, 24719451 and 3 more]; MED1 [PMID 18669648, 18691976, 18847512, 19276368, 19369195, 19413330 and 28 more]; MKI67 [PMID 15302935, 16964243, 17287340, 18187866, 18220336, 18669648 and 38 more]; MRPS18B [PMID 18691976, 18847512, 23186163, 23749302, 25159151, 25814448]; MRTFA [PMID 18847512, 24782567, 25159151, 27251275].
CDK2 controls phosphorylation of MTA1 [PMID 18669648, 18691976, 18847512, 19413330, 19415658, 19664995 and 22 more]; MTHFD1L [PMID 18847512, 23186163, 23749302, 24719451, 25159151, 25814448 and 3 more]; MYBL2 [PMID 19276368, 23749302, 24719451, 25159151, 27251275, 32979888 and 1 more]; MYC [PMID 1651323, 8386367, 10551811, 10866684, 11018017, 11243879 and 96 more]; NBN [PMID 10839545, 16964243, 18452278, 18669648, 19276368, 19651622 and 32 more]; NCAPH [PMID 16565220, 17924679, 18669648, 18847512, 19276368, 20068231 and 17 more]; NCL [PMID 16674116, 16964243, 17081983, 17446864, 17924679, 18212344 and 40 more]; NCOA1 [PMID 10660621, 11073973, 12163482, 19413330, 20068231, 20363803 and 16 more]; NDE1 [PMID 16682949, 18220336, 18669648, 18847512, 21712546, 22067460 and 5 more]; NELFA [PMID 15302935, 16964243, 18847512, 19413330, 19664995, 19690332 and 14 more]; NOB1 [PMID 18847512, 25159151]; NPAT [PMID 10995387, 21983960, 22424773, 23186163, 23312004, 23749302 and 2 more]; NPM1 [PMID 11278991, 12058066, 14670079, 15190079, 16083285, 16565220 and 84 more]; NR1I2 [PMID 18784074, 19617467, 22829544, 23264496, 24184507, 26119819 and 5 more]; NRF1 [PMID 21712546, 21983960, 22617229, 23186163, 23312004, 23749302 and 5 more]; NUCKS1 [PMID 15302935, 16602700, 16964243, 17924679, 18187866, 18212344 and 60 more]; NUMA1 [PMID 16565220, 16964243, 18669648, 18847512, 19081932, 19690332 and 8 more]; NUP133 [PMID 16964243, 17360435, 18220336, 18669648, 18691976, 18847512 and 27 more]; NUP98 [PMID 16964243, 17081983, 18220336, 18669648, 18707149, 18847512 and 42 more]; ORC1 [PMID 11931757, 19276368, 19413330, 20068231, 21406692, 21983960 and 10 more]; ORC2 [PMID 11931757, 18669648, 19276368, 19413330, 19664995, 20068231 and 20 more]; PA2G4 [PMID 25154617]; PABIR1 [PMID 17287340, 18187866, 18212344, 18220336, 18669648, 18847512 and 43 more]; PAICS [PMID 16964243, 17924679, 18234856, 18452278, 18669648, 18691976 and 42 more]; PARP10 [PMID 16455663].
CDK2 controls phosphorylation of PELP1 [PMID 17081983, 18669648, 19413330, 19651622, 20068231, 20164059 and 20 more]; PGR [PMID 7476977, 7983041, 8662865, 8702648, 9171245, 10628747 and 25 more]; PHF8 [PMID 18669648, 19413330, 19664994, 19690332, 20068231, 20363803 and 19 more]; PML [PMID 17081983, 17989716, 18669648, 19651622, 19690332, 20058876 and 43 more]; POLH [PMID 23312004, 23749302, 25159151, 26988343, 28934491]; POLL [PMID 18688254, 24275569]; POLM [PMID 23933132, 31138645]; PPP1CA [PMID 12202491, 14633703, 16387841, 16785988, 17202132, 17283141 and 37 more]; PPP1R12C [PMID 18847512, 21712546, 21983960, 22424773, 23186163, 23312004 and 8 more]; PRKAR1A [PMID 16582606, 17081983, 17287340, 18187866, 18212344, 18318008 and 64 more]; PRPF3 [PMID 16964243, 18669648, 18847512, 19413330, 20068231, 20860994 and 8 more]; PRRC2A [PMID 18847512, 20068231, 21712546, 23312004, 24719451, 25159151 and 1 more]; PTHLH [PMID 10373465, 12504010]; PTPN12 [PMID 19651622, 20068231, 21712546, 21857030, 22617229, 23186163 and 7 more]; PTPN2 [PMID 15030318]; QTRT1 [PMID 18847512, 23186163, 25159151]; RAD18 [PMID 15302935, 16565220, 16944950, 17081983, 18220336, 18669648 and 31 more]; RAD54L [PMID 21712546, 24719451, 25159151, 27251275, 29295984]; RAD9A [PMID 12709442, 12734188, 18940270, 19651622, 20021694, 20305300 and 12 more]; RALY [PMID 16674116, 17081983, 17446864, 17494752, 17924679, 18212344 and 60 more]; RB1 [PMID 1756735, 8242749, 8626527, 9003781, 9010227, 9139732 and 207 more]; RBBP8 [PMID 19202191, 21712546, 22617229, 23186163, 23312004, 23623683 and 9 more]; RBL1 [PMID 11884610, 12006580, 17495531, 19276368, 19362540, 20815410 and 16 more]; RBL2 [PMID 11042701, 11157749, 12006580, 19369195, 19413330, 19690332 and 29 more]; RBM10 [PMID 18452278, 19651622, 20044836, 20686112, 21406692, 21712546 and 25 more].
CDK2 controls phosphorylation of RECQL4 [PMID 21712546, 21983960, 22115753, 22424773, 22617229, 23312004 and 10 more]; RNF4 [PMID 21712546, 23749302, 25948581]; RPA2 [PMID 9139719, 9295339, 17035231, 17928296, 18289945, 19671522 and 43 more]; RPL11 [PMID 18691976, 18847512, 19413330, 20860994, 23186163, 24719451 and 3 more]; RPL12 [PMID 16964243, 17081983, 17446864, 18212344, 18669648, 18691976 and 45 more]; RPS27 [PMID 18691976, 18847512, 19690332, 20068231, 20097925, 20562096 and 13 more]; RPS27L [PMID 18691976, 18847512, 19690332, 20068231, 20097925, 20562096 and 12 more]; RRM1 [PMID 21712546, 32712628]; RRM2 [PMID 16964243, 17693683, 17924679, 18187866, 18234856, 18452278 and 58 more]; RRN3 [PMID 12124936, 15004009, 18669648, 18691976, 19276368, 19664994 and 18 more]; RUNX1 [PMID 8668214, 15475366, 16046550, 17015473, 17023045, 18003885 and 14 more]; SAMHD1 [PMID 18234856, 18669648, 18691976, 18847512, 19276368, 19369195 and 54 more]; SCML2 [PMID 15302935, 16964243, 18452278, 18669648, 18847512, 19276368 and 34 more]; SETDB1 [PMID 18220336, 18669648, 18847512, 19053530, 19276368, 19651622 and 24 more]; SF3B1 [PMID 12105215, 15302935, 16964243, 17924679, 18212344, 18220336 and 46 more]; SIRT2 [PMID 17488717, 17516032, 18332217, 18510355, 19413330, 20886841 and 15 more]; SKP2 [PMID 9858587, 18239684, 18669648, 18691976, 19276368, 19651622 and 25 more]; SLAIN2 [PMID 16964243, 18669648, 18847512, 19413330, 19664995, 19690332 and 17 more]; SMAD2 [PMID 10197981, 12193595, 19115199, 20659902, 21477078, 27014871 and 5 more]; SMAD3 [PMID 9380693, 10197981, 15241418, 15520018, 16156666, 18032789 and 13 more]; SNAI2 [PMID 22727060, 23851495, 24662826, 25855378]; SNAPIN [PMID 17287340, 18212344, 18669648, 18847512, 19351860, 19413330 and 28 more]; SNRNP70 [PMID 15144186, 15570572, 16674116, 17924679, 18212344, 18452278 and 48 more]; SOX2 [PMID 19144917, 19664995, 21406692, 21983960, 22474382, 34497381]; SPAG9 [PMID 18669648, 18847512, 19276368, 21712546, 23186163, 23312004 and 3 more].
CDK2 controls phosphorylation of SRSF9 [PMID 16964243, 17287340, 17924679, 18212344, 18220336, 18669648 and 47 more]; STMN1 [PMID 1737801, 7775478, 7925472, 8125092, 8144611, 8245003 and 116 more]; SUPT5H [PMID 10757782, 16427012, 17924679, 18212344, 18220336, 18234856 and 54 more]; SUPT6H [PMID 18669648, 18847512, 20068231, 20363803, 21712546, 21857030 and 10 more]; SUV39H1 [PMID 17924679, 18669648, 19413330, 19651622, 19664995, 19690332 and 21 more]; TANC1 [PMID 18847512, 21712546, 23312004, 24719451, 25159151, 25850435 and 1 more]; TASOR [PMID 18691976, 23186163, 25159151, 25850435, 36309692]; TBCE [PMID 18669648, 18847512, 21712546, 23186163, 25159151]; TCF3 [PMID 11114297, 19690332, 20068231, 21712546, 23186163, 23749302 and 3 more]; TERF2 [PMID 15302935, 16964243, 18187866, 18669648, 18691976, 18847512 and 48 more]; TERF2IP [PMID 16964243, 17287340, 17525332, 18187866, 18212344, 18452278 and 51 more]; TFCP2 [PMID 19237534, 20682773, 27362937]; THRAP3 [PMID 16565220, 16964243, 18212344, 18452278, 18669648, 18847512 and 27 more]; TICRR [PMID 19690332, 20068231, 21646402, 21700459, 21712546, 21983960 and 14 more]; TK1 [PMID 9575153, 12435275, 14697231, 19369195, 19413330, 19664995 and 11 more]; TNKS1BP1 [PMID 15302935, 16964243, 18187866, 18452278, 18669648, 18691976 and 34 more]; TOB2 [PMID 19690332, 22496350, 23749302, 27251275, 32404348]; TOPBP1 [PMID 18669648, 18847512, 20860994, 21712546, 23186163, 23749302 and 2 more]; TOR1AIP1 [PMID 18669648, 18691976, 18847512, 19651622, 20044836, 20058876 and 31 more]; TP53 [PMID 1406679, 7596441, 8327466, 9254608, 10581258, 10644693 and 61 more]; TP63 [PMID 18769144, 19282665, 21602882]; TP73 [PMID 12676926, 12920125, 15985436, 22002055, 36721000]; TPX2 [PMID 16565220, 18669648, 18847512, 19276368, 19690332, 19691289 and 16 more]; TRIM32 [PMID 18669648, 19690332, 20068231, 20363803, 21712546, 21857030 and 11 more]; TSPYL2 [PMID 11395479, 18669648, 20736484, 21712546, 23186163, 24637012 and 1 more].
CDK2 controls phosphorylation of TSR1 [PMID 18847512, 27251275]; TTK [PMID 17804818, 18083840, 18545697, 18691976, 19276368, 19369195 and 18 more]; TUBG1 [PMID 18847512, 23186163, 25159151, 25814448]; TUBG2 [PMID 18847512, 23186163, 25159151, 25814448]; UBE2A [PMID 11953320, 25159151, 27251275]; UBE2O [PMID 18669648, 18847512, 19276368, 19413330, 19651622, 19690332 and 17 more]; UHRF1 [PMID 22072796, 26727879, 32645325, 38446667]; UNG [PMID 15302935, 16964243, 17287340, 18079698, 18220336, 18234856 and 43 more]; USP37 [PMID 21596315, 23749302, 24782546, 25159151, 37955924]; WRN [PMID 18452278, 18669648, 19413330, 19664994, 19690332, 20860994 and 20 more]; XRCC6 [PMID 18847512, 19413330, 19664994, 19664995, 19690332, 20068231 and 21 more]; ZBTB16 [PMID 18246121, 22115753]; ZC3H11A [PMID 18234856, 18669648, 18847512, 20815410, 20860994, 21406692 and 15 more]; ZHX1 [PMID 18847512, 21712546, 24719451, 25159151, 27251275]; ZMYM3 [PMID 18234856, 18847512, 19276368, 19413330, 19664995, 19690332 and 12 more].
CDK2 has its phosphorylation controlled by AKT1 [PMID 18354084]; CDK20 [PMID 1396589, 8443411, 9038181, 10085115, 10931829, 11959850 and 55 more]; CDK7 [PMID 1396589, 7629134, 8443411, 9038181, 10085115, 10477583 and 58 more]; MAPK1 [PMID 1396589, 8443411, 9038181, 10085115, 10931829, 11959850 and 55 more]; MAPK3 [PMID 1396589, 8443411, 9038181, 10085115, 10931829, 11959850 and 55 more]; WEE1 [PMID 1396589, 7743995, 9038181, 11298456, 11585773, 12181445 and 115 more].
CDK2 has its state changed by CDK7 [PMID 1396589, 7629134, 8443411, 9038181, 10085115, 10477583 and 59 more]; MAPK1 [PMID 1396589, 8443411, 9038181, 10085115, 10931829, 10962581 and 56 more]; MAPK3 [PMID 1396589, 8443411, 9038181, 10085115, 10931829, 10962581 and 56 more].